Organism: Heliobacterium mobile (Heliobacillus mobilis)

Sub-pathway: 5-aminolevulinate from L-glutamyl-tRNA(Glu)
Step 1 of 2: Glutamyl-tRNA reductase, gene hemA, UniProt Q9ZGG6, EC 1.2.1.70
  (S)-4-amino-5-oxopentanoate + tRNA(Glu) + NADP(+) = L-glutamyl-tRNA(Glu) + NADPH + H(+) [RHEA:12344]
  Function: Catalyzes the NADPH-dependent reduction of glutamyl-tRNA(Glu) to glutamate 1-semialdehyde (GSA).
  Evidence for the pathway: by sequence model

Pathway: protoporphyrin-IX biosynthesis (porphyrin-containing compound metabolism) in Heliobacterium mobile (Heliobacillus mobilis).
